MNXR157053: Exchange of Porphobilinogen

Reaction: porphobilinogen (MNXM554) [side 1] = porphobilinogen (MNXM554) [side 2]
Mass and charge balanced. Transport between compartments.
Compounds:
- porphobilinogen (MNXM554; chebi:58126), C10H13N2O4, charge -1, SMILES [NH3+]CC1=C(CC(=O)[O-])C(CCC(=O)[O-])=CN1

The same reaction in each source database:
- BiGG EX_ppbng_e (Exchange of Porphobilinogen): Porphobilinogen [model boundary] = Porphobilinogen [extracellular]
- BiGG PPBNGte (Assumed Passive Diffusion into Extracellular Space): Porphobilinogen [extracellular] = Porphobilinogen [cytosol]
- VMH PPBNGte: Porphobilinogen [cytosol] => Porphobilinogen [extracellular]
